A KEGG ortholog group

Pathways:
ABC transporters (map02010)

Functional classification:
KEGG Orthology (KO) > Brite Hierarchies > Protein families: signaling and cellular processes > Transporters
Transporters > ABC transporters, prokaryotic type > Metallic cation, iron-siderophore and vitamin B12 transporters > Cobalt transporter
Transporters > ABC transporters, prokaryotic type > Metallic cation, iron-siderophore and vitamin B12 transporters > Nickel transporter

Name of this ortholog: cobalt/nickel transport protein
KEGG ortholog K02009
Symbol: cbiN

Cross-references:
COG: COG1930
TC: 3.A.1.18

References:
Roth JR et al. Characterization of the cobalamin (vitamin B12) biosynthetic genes of Salmonella typhimurium. J Bacteriol 175:3303-16 (1993) PMID:8501034
Rodionov DA et al. Comparative and functional genomic analysis of prokaryotic nickel and cobalt uptake transporters: evidence for a novel group of ATP-binding cassette transporters. J Bacteriol 188:317-27 (2006) doi:10.1128/JB.188.1.317-327.2006
